EC 4.2.1.93: ATP-dependent NAD(P)H-hydrate dehydratase (BRENDA)
Reaction: ATP + (6S)-6beta-hydroxy-1,4,5,6-tetrahydronicotinamide-adenine dinucleotide = ADP + phosphate + NADH
Class: Lyases > Carbon-oxygen lyases > Hydro-lyases
Synonyms: (S)-NAD(P)HX dehydratase, ATP-dependent H4NAD(P)OH dehydratase, ATP-dependent NNRD, NAD(P)X dehydratase, NNRD, reduced nicotinamide adenine dinucleotide hydrate dehydratase
MetaCyc pathways: NADH repair (eukaryotes); NADPH repair (eukaryotes)

Protein:
- yeast; Saccharomyces cerevisiae [Meinhart 1956]
- A0A3L6F337; Zea mays [Niehaus 2014]
- At5g19150 (Q94AF2) (gene At5g19150); Arabidopsis thaliana, Arabidopsis thaliana Col-0 [Niehaus 2014, Colinas 2014]
- Naxd (D4AAT7); Rattus norvegicus [Marbaix 2014]
- NAXD (Q8IW45); Homo sapiens [Becker-Kettern 2018]
- Naxd (Q9CZ42); Mus musculus [Marbaix 2014]
- NNR2 (P36059); Saccharomyces cerevisiae, Saccharomyces cerevisiae ATCC 204508 / S288c [Becker-Kettern 2018]
- nnrD (P94368); Bacillus subtilis, Bacillus subtilis 168 [Petrovova 2014]

Natural substrates and products:
- ATP + (6S)-6beta-hydroxy-1,4,5,6-tetrahydronicotinamide-adenine dinucleotide -> ADP + phosphate + NADH; Arabidopsis thaliana, Arabidopsis thaliana Col-0, Mus musculus, Rattus norvegicus, Homo sapiens, Saccharomyces cerevisiae, Saccharomyces cerevisiae ATCC 204508 / S288c [Colinas 2014, Marbaix 2014, Becker-Kettern 2018]
- ATP + (6S)-6beta-hydroxy-1,4,5,6-tetrahydronicotinamide-adenine dinucleotide -> ADP + phosphate + NADH (stereospecific for (S)-NAD(P)HX epimer); Arabidopsis thaliana, Zea mays, Arabidopsis thaliana Col-0, Arabidopsis thaliana Columbia-0 [Niehaus 2014]
- ATP + (6S)-6beta-hydroxy-1,4,5,6-tetrahydronicotinamide-adenine dinucleotide phosphate -> ADP + phosphate + NADPH; Arabidopsis thaliana, Arabidopsis thaliana Col-0, Mus musculus, Rattus norvegicus, Homo sapiens, Saccharomyces cerevisiae, Saccharomyces cerevisiae ATCC 204508 / S288c [Colinas 2014, Marbaix 2014, Becker-Kettern 2018]
- ATP + (6S)-6beta-hydroxy-1,4,5,6-tetrahydronicotinamide-adenine dinucleotide phosphate -> ADP + phosphate + NADPH (stereospecific for (S)-NAD(P)HX epimer); Arabidopsis thaliana, Zea mays, Arabidopsis thaliana Col-0, Arabidopsis thaliana Columbia-0 [Niehaus 2014]

Substrates and products:
- NAD(P)HX dehydratase is specific for the (S)-epimer of NAD(P)HX; Mus musculus, Rattus norvegicus [Marbaix 2014]
- no reaction occurs in absence of ATP, AMP is completely inactive, with ADP an initial lag period is observed, but the reaction then proceeds to completion, ADP appears to be active as source of ATP; Saccharomyces cerevisiae [Meinhart 1956]
- ATP + (6S)-6beta-hydroxy-1,4,5,6-tetrahydronicotinamide-adenine dinucleotide -> ADP + phosphate + NADH (stereospecific for (S)-NAD(P)HX epimer); Arabidopsis thaliana, Arabidopsis thaliana Col-0 [Colinas 2014]
- ATP + (6S)-6beta-hydroxy-1,4,5,6-tetrahydronicotinamide-adenine dinucleotide => ADP + phosphate + NADH; Saccharomyces cerevisiae [Meinhart 1956]
- ATP + (6S)-6beta-hydroxy-1,4,5,6-tetrahydronicotinamide-adenine dinucleotide phosphate -> ADP + phosphate + NADPH (stereospecific for (S)-NAD(P)HX epimer); Arabidopsis thaliana, Arabidopsis thaliana Col-0 [Colinas 2014]

Cofactors:
- ATP (dependent on); Arabidopsis thaliana, Zea mays, Mus musculus, Rattus norvegicus, Homo sapiens, Saccharomyces cerevisiae [Niehaus 2014, Colinas 2014, Marbaix 2014, Becker-Kettern 2018]

Metals and ions:
- Ca2+ has no effect; Saccharomyces cerevisiae [Meinhart 1956]
- Mg2+; Saccharomyces cerevisiae [Meinhart 1956]
- Mg2+ (required); Homo sapiens, Saccharomyces cerevisiae [Becker-Kettern 2018]

KM:
- 0.00069 mM for (6S)-6beta-hydroxy-1,4,5,6-tetrahydronicotinamide-adenine dinucleotide phosphate (pH 8.0, 22°C); Arabidopsis thaliana [Niehaus 2014]
- 0.00086 mM for (6S)-6beta-hydroxy-1,4,5,6-tetrahydronicotinamide-adenine dinucleotide (pH 8.0, 22°C); Zea mays [Niehaus 2014]
- 0.00089 mM for (6S)-6beta-hydroxy-1,4,5,6-tetrahydronicotinamide-adenine dinucleotide phosphate (pH 8.0, 22°C); Zea mays [Niehaus 2014]
- 0.00115 mM for (6S)-6beta-hydroxy-1,4,5,6-tetrahydronicotinamide-adenine dinucleotide (pH 8.0, 22°C); Arabidopsis thaliana [Niehaus 2014]

kcat:
- 0.26 s-1 for (6S)-6beta-hydroxy-1,4,5,6-tetrahydronicotinamide-adenine dinucleotide (pH 8.0, 22°C); Arabidopsis thaliana [Niehaus 2014]
- 0.3 s-1 for (6S)-6beta-hydroxy-1,4,5,6-tetrahydronicotinamide-adenine dinucleotide (pH 8.0, 22°C); Zea mays [Niehaus 2014]
- 0.34 s-1 for (6S)-6beta-hydroxy-1,4,5,6-tetrahydronicotinamide-adenine dinucleotide phosphate (pH 8.0, 22°C); Arabidopsis thaliana [Niehaus 2014]
- 0.38 s-1 for (6S)-6beta-hydroxy-1,4,5,6-tetrahydronicotinamide-adenine dinucleotide phosphate (pH 8.0, 22°C); Zea mays [Niehaus 2014]

kcat/KM:
- 262 mM-1 s-1 for (6S)-6beta-hydroxy-1,4,5,6-tetrahydronicotinamide-adenine dinucleotide (pH 8.0, 22°C); Arabidopsis thaliana [Niehaus 2014]
- 358 mM-1 s-1 for (6S)-6beta-hydroxy-1,4,5,6-tetrahydronicotinamide-adenine dinucleotide (pH 8.0, 22°C); Zea mays [Niehaus 2014]
- 509 mM-1 s-1 for (6S)-6beta-hydroxy-1,4,5,6-tetrahydronicotinamide-adenine dinucleotide phosphate (pH 8.0, 22°C); Arabidopsis thaliana [Niehaus 2014]
- 524 mM-1 s-1 for (6S)-6beta-hydroxy-1,4,5,6-tetrahydronicotinamide-adenine dinucleotide phosphate (pH 8.0, 22°C); Zea mays [Niehaus 2014]

Function:
- homology models of the three-dimensional structures of NAD(P)X dehydratase and NAD(P)X epimerase; Arabidopsis thaliana [Colinas 2014]
- evolution (domain architectures of the NAD(P)HX dehydratase enzymes of prokaryotes, yeast, andmammals, and of dehydratase homologue in plants); Arabidopsis thaliana, Zea mays [Niehaus 2014]
- malfunction (NAD(P)HX dehydratase deficiency in yeast leads to an important, temperature-dependent NADHX accumulation in quiescent cells with a concomitant depletion of intracellular NAD+ and serine pools, (S)-, (R)-, and cyclic NADHX level increases in the enzyme-deficient ykl151cDELTA strain versus wild-type strain are all significant in postdiauxic phase, phenotype, detailed overview. Impact of intracellular NADHX accumulation on gene expression and amino acid levels in yeast, e.g. decreased CHA1 (a deaminase involved in serine and threonine catabolism) expression); Saccharomyces cerevisiae [Becker-Kettern 2018]
- malfunction (human cells deficient in the NAD(P)HX dehydratase accumulate NADHX and show decreased viability. In addition, those cells consume more glucose and produce more lactate than the wild-type, potentially indicating impaired mitochondrial function. NADHX accumulation affects cellular functions causing the rapid and severe neurodegeneration leading to early death in NADHX repair-deficient children); Homo sapiens [Becker-Kettern 2018]
- malfunction (the Bacillus subtilis168 osmosensitive mutant, defective in the yxkO gene, gene yxkO knockout phenotype, overview. Changes in the protein value caused by yxkO disruption are also recorded for GroEL. In the mutant, the increase of protein level occurred in non-stressed conditions, as well when compared to the wild-type due to extension of the lag phase and the decline of the renewing of isocitrate dehydrogenase levels in the mutant according to wild-type after stress exposure, which denotes to failure of stress adaptation and triggers increased levels of GroEL as a result of the devastating effects of both stresses on cellular proteins. Identification of differences in protein levels under osmotic stress and ethanol stress, overview); Bacillus subtilis [Petrovova 2014]
- metabolism (hydration of NAD(P)H to NAD(P)HX, which inhibits several dehydrogenases, is corrected by an ATP-dependent dehydratase and an epimerase recently identified as the products of the vertebrate Carkd (carbohydrate kinase domain) and Aibp (apolipoprotein AI-binding protein) genes respectively. The NAD(P)HX epimerase, encoded by the Aibp gene, catalyses the R to S epimerization of NAD(P)HX); Mus musculus, Rattus norvegicus [Marbaix 2014]
- metabolism (the metabolite repair system formed by the two enzymes NAD(P)HX dehydratase and NAD(P) HX epimerase allows reconversion of both the S- and R-epimers of NADHX and NADPHX to the normal cofactors. The NAD(P)HX dehydratase and epimerase are two members of a list of enzymes that have been recognized to participate in a process called metabolite repair or metabolite proofreading and in which a panoply of protective enzymatic activities are required to prevent the accumulation of noncanonical, potentially toxic metabolites that are formed continuously via enzymatic side reactions or spontaneous chemical reactions); Saccharomyces cerevisiae [Becker-Kettern 2018]
- metabolism (the metabolite repair system formed by the two enzymes NAD(P)HX dehydratase and NAD(P)HX epimerase allows reconversion of both the S- and R-epimers of NADHX and NADPHX to the normal cofactors. The NAD(P)HX dehydratase and epimerase are two members of a list of enzymes that have been recognized to participate in a process called metabolite repair or metabolite proofreading and in which a panoply of protective enzymatic activities are required to prevent the accumulation of noncanonical, potentially toxic metabolites that are formed continuously via enzymatic side reactions or spontaneous chemical reactions); Homo sapiens [Becker-Kettern 2018]
- metabolism (the stereospecific dehydratase is involved in a potential NAD(P)H repair pathway in plants. Dehydratase NNRD and an epimerase (NNRE), fused to a vitamin B6 salvage enzyme, act concomitantly to restore NAD(P)HX to NAD(P)H, but the proteins do not physically interact); Arabidopsis thaliana [Colinas 2014]
- physiological function (the NAD(P)HX repair system has a role in preserving active forms of the central cofactors NAD and NADP and/or preventing accumulation of toxic derivatives thereof. NADHX and NADPHX are hydrated and redox inactive forms of the NADH and NADPH cofactors, known to inhibit several dehydrogenases in vitro); Homo sapiens [Becker-Kettern 2018]
- physiological function (the NAD(P)HX repair system has a role in preserving active forms of the central cofactors NAD and NADP and/or preventing accumulation of toxic derivatives thereof. NADHX and NADPHX are hydrated and redox inactive forms of the NADH and NADPH cofactors, known to inhibit several dehydrogenases in vitro. NADHX potently inhibits the first step of the serine synthesis pathway in yeast. A metabolite repair system that is conserved in all domains of life and that comprises the two enzymes NAD(P)HX dehydratase and NAD(P)HX epimerase, allows reconversion of both the S- and R-epimers of NADHX and NADPHX to the normal cofactors); Saccharomyces cerevisiae [Becker-Kettern 2018]
- physiological function (the enzyme is involved in the NAD(P)H repair pathway but is dispensable for growth and development under standard conditions); Arabidopsis thaliana [Colinas 2014]
- physiological function (the enzyme is part of a canonical two-enzyme NAD(P)HX repair system that is directed to three subcellular compartments via the use of alternative translation start sites); Arabidopsis thaliana, Zea mays [Niehaus 2014]
- physiological function (the enzyme is part of the NADPHX repair system catalyzing hydration of inhibitory NAD(P)HX to the enzyme cofactor NAD(P)H); Mus musculus, Rattus norvegicus [Marbaix 2014]
- physiological function (the regulatory adaptive system called general stress response (GSR) is dependent on the SigB transcription factor in Bacillus sp.. The GSR is one of the largest regulon in Bacillus sp., including about 100 genes. The yxkO gene (encoding a putative ribokinase) is recently assigned in vitro as an ADP/ATP-dependent NAD(P)H-hydrate dehydratase and belongs to the SigB operon. YxkO has an impact on the activity of SigB-dependent Pctc promoter and adaptation to osmotic and ethanol stress and potassium limitation respectively. The enzyme might play a significant role in the survival of stressed cells); Bacillus subtilis [Petrovova 2014]

Expression:
- construction of cells deficient in the NAD(P)HX repair enzymes using HAP1 haploid cell lines and genetical modification by the CRISPR/Cas9 technology to disrupt the human homologue of the Saccharomyces cerevisiae YKL151C gene, NAXD. In the NAXD KO cell line, the mutated NAXD gene encodes a truncated protein containing the first 126 amino acids (out of the 329 amino acids of the native mitochondrial isoform) followed by nine non-native amino acids. Phenotype, detailed overview; Homo sapiens [Becker-Kettern 2018]

Localisation:
- subcellular localization study of Myc-tagged enzyme, the Carkd gene encodes proteins with a predicted mitochondrial propeptide (mCARKD), a signal peptide (spCARKD) or neither of them (cCARKD); Mus musculus [Marbaix 2014]
- the enzyme is predominantly (if not exclusively) found in chloroplasts and mitochondria; Arabidopsis thaliana [Colinas 2014]
- chloroplast; Arabidopsis thaliana [Colinas 2014]
- chloroplast (import assays with purified pea (Pisum sativum) chloroplasts and mitochondria); Arabidopsis thaliana, Zea mays [Niehaus 2014]
- cytosol; Arabidopsis thaliana, Zea mays [Niehaus 2014]
- cytosol (cCARKD); Mus musculus [Marbaix 2014]
- endoplasmic reticulum (spCARKD); Mus musculus [Marbaix 2014]
- mitochondrion; Arabidopsis thaliana, Rattus norvegicus, Saccharomyces cerevisiae [Colinas 2014, Marbaix 2014, Becker-Kettern 2018]
- mitochondrion (import assays with purified pea (Pisum sativum) chloroplasts and mitochondria); Arabidopsis thaliana, Zea mays [Niehaus 2014]
- mitochondrion (mCARKD); Mus musculus [Marbaix 2014]

Source tissue:
- tissue expression profile, overview; Arabidopsis thaliana [Colinas 2014]
- brain; Rattus norvegicus [Marbaix 2014]
- heart (lowest enzyme content); Rattus norvegicus [Marbaix 2014]
- kidney; Rattus norvegicus [Marbaix 2014]
- leaf (rosette and cauline leaves, weak expression); Arabidopsis thaliana [Colinas 2014]
- liver; Mus musculus [Marbaix 2014]
- liver (highest enzyme content); Rattus norvegicus [Marbaix 2014]
- lung; Rattus norvegicus [Marbaix 2014]
- root (weak expression); Arabidopsis thaliana [Colinas 2014]
- seed (dry, main expression); Arabidopsis thaliana [Colinas 2014]
- seedling; Arabidopsis thaliana [Niehaus 2014]
- seedling (weak expression); Arabidopsis thaliana [Colinas 2014]
- silique (weak expression); Arabidopsis thaliana [Colinas 2014]
- stem (weak expression); Arabidopsis thaliana [Colinas 2014]

Post-translational modification:
- glycoprotein (spCARKD comprises two putative N-glycosylation sites at positions 236-238 (236NIT238) and 293-295 (293NGS295) in the mouse protein, deglycosylation by PNGase F); Mus musculus [Marbaix 2014]
- no glycoprotein (cCARKD is not glycosylated); Mus musculus [Marbaix 2014]

Variants:
- construction of a Bacillus subtilis168 yxkO gene knockout mutant encoding a metabolite repair enzyme, transfer of the insertional mutation of the mini-Tn10 transposon to the yxkO gene from an asporogenic genetic background from a previously prepared mutant, for inactivation of the yxkO gene, an integrative vector pMUTIN4 is used. Analysis of gene yxkO knockout phenotype, overview; Bacillus subtilis [Petrovova 2014]
- generation of an enzyme-deficient ykl151cDELTA mutant strain. In strains deleted for the YKL151C gene, concentrations of (S)-, (R)-, and cyclic NADHX are significantly increased. NAD(P)HX dehydratase deficiency leads to NAD(P)HX accumulation and NAD+ depletion in yeast, which is increased at higher gorwth temepratrure of 37°C compared to 25°C, no increase of the NADHX levels is observed in the wild-type cells at 37°C, phenotype, detailed overview. Analysis of significantly changed genes with most different expression levels between wild-type and ykl151cD strains; Saccharomyces cerevisiae [Becker-Kettern 2018]

Subunits:
- x * 42000, glycosylated spCARKD, SDS-PAGE, x * 38000, deglycosylated spCARKD, SDS-PAGE; Mus musculus [Marbaix 2014]
- tetramer (4 * 35701, His-tagged enzyme, mass spectrometry, and gel filtration coupled to static light scattering); Arabidopsis thaliana [Colinas 2014]

Molecular weight:
- 132700 Da (about, gel filtration coupled to static light scattering); Arabidopsis thaliana [Colinas 2014]
- 35701 Da (4 * 35701, His-tagged enzyme, mass spectrometry, and gel filtration coupled to static light scattering); Arabidopsis thaliana [Colinas 2014]

pH optimum:
- 6; Saccharomyces cerevisiae [Meinhart 1956]
- 6 (assay at); Arabidopsis thaliana [Colinas 2014]
- 8 (assay at); Arabidopsis thaliana, Zea mays [Niehaus 2014]

pH range:
- 5-8; Saccharomyces cerevisiae [Meinhart 1956]

Temperature optimum:
- 22 °C (assay at); Arabidopsis thaliana, Zea mays [Niehaus 2014]
- 35 °C (assay at); Arabidopsis thaliana [Colinas 2014]

Cloning:
- gene At5g19150, sequence comparisons, recombinant expression of C-terminally His6-tagged in Escherichia coli strain BL21(DE3), expression of YFP-tagged enzyme in Arabidopsis thaliana cells; Arabidopsis thaliana [Colinas 2014]
- gene Carkd, recombinant expression of Myc-His-tagged mitochondrial isozyme mCarkd, the enzyme contains a mitochondrial propeptide, in HEK-293T cells, the recombinant enzyme is not secreted (not due to dysfunction of the HEK-293T cells); Mus musculus [Marbaix 2014]
- gene NAXD, expression analysis; Homo sapiens [Becker-Kettern 2018]
- gene YKL151C, located on chromosome 11, expression analysis; Saccharomyces cerevisiae [Becker-Kettern 2018]
- recombinant expression as GFP-tagged enzyme in Nicotiana tabacum suspension cells, subcellular localization comprises cytosol, mitochondria, and chloroplasts; Arabidopsis thaliana, Zea mays [Niehaus 2014]

Purification:
- native enzyme from rat liver mitochondria by anion exchange chromatography, solubilization with 0.1% Triton X-100, desalting gel filtration, and Blue Trisacryl affinity chromatography; Rattus norvegicus [Marbaix 2014]
- recombinant C-terminally His6-tagged from Escherichia coli strain BL21(DE3) by nickel affinity chromatography and gel filtration; Arabidopsis thaliana [Colinas 2014]
- recombinant Myc-His-tagged mCarkd from HEK-293T cells by affinity chromatography; Mus musculus [Marbaix 2014]

Names used:
- cf. EC 4.2.1.136; Bacillus subtilis [Petrovova 2014]
- (S)-NAD(P)HX dehydratase; Arabidopsis thaliana, Zea mays [Niehaus 2014]
- ADP-dependent (S)-NAD(P)H-hydrate dehydratase (UniProt); Bacillus subtilis [Petrovova 2014]
- ADP/ATP-dependent NAD(P)H-hydrate dehydratase; Bacillus subtilis [Petrovova 2014]
- ATP-dependent NNRD; Arabidopsis thaliana [Colinas 2014]
- BSU38720; Bacillus subtilis [Petrovova 2014]
- Carkd; Mus musculus, Rattus norvegicus [Marbaix 2014]
- NAD(P)H-hydrate dehydratase; Bacillus subtilis [Petrovova 2014]
- NAD(P)HX dehydratase; Mus musculus, Rattus norvegicus, Homo sapiens, Saccharomyces cerevisiae [Marbaix 2014, Becker-Kettern 2018]
- NAD(P)X dehydratase; Arabidopsis thaliana [Colinas 2014]
- NAXD; Mus musculus, Rattus norvegicus, Homo sapiens [Marbaix 2014, Becker-Kettern 2018]
- NNRD; Arabidopsis thaliana, Bacillus subtilis [Colinas 2014, Petrovova 2014]
- YKL151C; Saccharomyces cerevisiae [Becker-Kettern 2018]
- YxkO; Bacillus subtilis [Petrovova 2014]

References:
[Meinhart 1956] Meinhart, J.O.; Chaykin, S.; Krebs, E.G. Enzymatic conversion of a reduced diphosphopyridine nucleotide derivative to reduced diphosphopyridine nucleotide (1956), J. Biol. Chem., 220, 821-829.
[Niehaus 2014] Niehaus, T.D.; Richardson, L.G.; Gidda, S.K.; Elbadawi-Sidhu, M.; Meissen, J.K.; Mullen, R.T.; Fiehn, O.; Hanson, A.D. Plants utilize a highly conserved system for repair of NADH and NADPH hydrates (2014), Plant Physiol., 165, 52-61.
[Colinas 2014] Colinas, M.; Shaw, H.; Loubery, S.; Kaufmann, M.; Moulin, M.; Fitzpatrick, T. A pathway for repair of NAD(P)H in plants (2014), J. Biol. Chem., 289, 14692-14706.
[Marbaix 2014] Marbaix, A.Y.; Tyteca, D.; Niehaus, T.D.; Hanson, A.D.; Linster, C.L.; Van Schaftingen, E. Occurrence and subcellular distribution of the NADPHX repair system in mammals (2014), Biochem. J., 460, 49-58 .
[Becker-Kettern 2018] Becker-Kettern, J.; Paczia, N.; Conrotte, J.F.; Zhu, C.; Fiehn, O.; Jung, P.P.; Steinmetz, L.M.; Linster, C.L. NAD(P)HX repair deficiency causes central metabolic perturbations in yeast and human cells (2018), FEBS J., 285, 3376-3401 .
[Petrovova 2014] Petrovova, M.; Tkadlec, J.; Dvoracek, L.; Streitova, E.; Licha, I. NAD(P)H-hydrate dehydratase - a metabolic repair enzyme and its role in Bacillus subtilis stress adaptation (2014), PLoS ONE, 9, e112590 .